Caption: The COX metabolic pathway of arachidonic acid (AA). In resting cells, AA is stored in an esterified form within the cell membrane phospholipids. Upon stimulation by neurotransmitters, neuromodulators or inflammatory stimuli, AA is released in its unesterified form from phospholipids and metabolized by different enzymes. Both COX-1 and COX-2 catalyze the stepwise conversion of AA into two short-lived intermediates, PGG2 and PGH2. PGH2 is then metabolized to a variety of PGs and related compounds (collectively referred to as prostanoids; PGD2, PGE2, PGF2α, PGI2 and TXA2) by the activity of specific terminal enzymes. These PGs can modulate physiological and pathological cellular functions by interacting with specific presynaptic or postsynaptic PG receptors expressed in the brain (i.e. DP1–2. EP1–4, FPα,β and IP). NSAIDs, a widely used class of anti-inflammatory drugs including ibuprofen, indomethacin and naproxen, can inhibit both COX-1 and COX-2 activity and alleviate pain and inflammation. Abbreviations: AA, arachidonic acid; COX, cyclooxygenase; PGH2, prostaglandin H2; PGI2, prostacyclin; TXB2, thromboxane B2; NSAIDs, nonsteroidal anti-inflammatory drugs.
Paper: The distinct roles of cyclooxygenase-1 and -2 in neuroinflammation: implications for translational research. Sang-Ho Choi, et al. Trends Pharmacol Sci. ;30(4):174-181. PMC3379810, F2
Pathway figure: The COX metabolic pathway of arachidonic acid (AA)
